MNXR97460: Digalsgalside hs transport

Reaction: Digalactosylceramidesulfate (MNXM738360) [side 1] = Digalactosylceramidesulfate (MNXM738360) [side 2]
Mass and charge balanced. Transport between compartments.
Compounds:
- Digalactosylceramidesulfate (MNXM738360; biggM:digalsgalside_cho)

The same reaction in each source database:
- BiGG DIGALSGALSIDEte_cho (Digalsgalside hs transport): Digalactosylceramidesulfate [extracellular] = Digalactosylceramidesulfate [cytosol]
- BiGG DIGALSGALSIDEtg_cho (Digalsgalside hs intracellular transport): Digalactosylceramidesulfate [Golgi] = Digalactosylceramidesulfate [cytosol]
- BiGG EX_digalsgalside_cho_e (Digalactosylceramidesulfate exchange): Digalactosylceramidesulfate [model boundary] = Digalactosylceramidesulfate [extracellular]
